Pathway figure: Bio‐Cy’s photoimmunotherapy mechanisms via self‐amplified pyroptosis and cGAS‐STING pathways
Paper: A Photon‐Driven Unimolecular Immunostimulant for Self‐Amplified Pyroptosis and cGAS‐STING Pathway by Destroying the Pyroptosis Checkpoint. Shuang Zeng, et al. Angew Chem Int Ed Engl. 2025 Aug 22;64(41). PMC12501661, S1
Automatic matches of the figure's words to Homo sapiens gene names (unchecked): HMGB1, CALCR, CALR, SLC6A8, ATP8A2, SLC5A6, TMEM121, GSDME, CGAS, IRF3, TBK1, STING1, ADAM11, CCL22

Caption: Schematic of Bio‐Cy’s photoimmunotherapy mechanisms via self‐amplified pyroptosis and cGAS‐STING pathways. This figure was created by Figdraw
